MNXR196051: reaction in the MetaNetX namespace

Reaction: cyanidin 3-O-rutinoside = Cyanidin-3-(p-coumaroyl)-rutinoside-5-glucoside
Not balanced or not checked.

The same reaction in each source database:
- KEGG R07900: Cyanidin 3-O-rutinoside <=> Cyanidin-3-(p-coumaroyl)-rutinoside-5-glucoside
